EC 2.8.1.13: tRNA-uridine 2-sulfurtransferase (BRENDA)
MetaCyc pathways: protein SAMPylation and SAMP-mediated thiolation; tRNA-uridine 2-thiolation and selenation (bacteria)

Protein in Escherichia coli: mnmA (P25745) [Kambampati 2003, Numata 2006a, Numata 2006b, Ikeuchi 2006, Noma 2009, Naumann 2005]; studied in [Armengod 2012, Armengod 2014]
Reaction and mechanism in Escherichia coli: a [protein]-S-sulfanyl-L-cysteine + uacil34 in tRNA + ATP + reduced acceptor = a [protein]-L-cysteine + 2-thiouracil34 in tRNA + AMP + diphosphate + acceptor on enzyme activation, an alpha-helix overhanging the active site is restructured into an idiosyncratic beta-hairpin-containing loop, which packs the flipped-out U34 deeply into the catalytic pocket and triggers the activation of the catalytic cysteine residues. The adenylated RNA intermediate is trapped. The active closed-conformation of the complex ensures accurate sulfur incorporation into the activated uridine carbon by forming a catalytic chamber to prevent solvent from accessing the catalytic site [Numata 2006a]
Natural substrates and products in Escherichia coli: thionucleosides are uniquely present in tRNA. In many organisms, tRNAs specific for Lys, Glu, and Gln contain hypermodified 2-thiouridine (s2U) derivatives at wobble position 34. The s2 group of s2U34 stabilizes anticodon structure, confers ribosome binding ability to tRNA and improves reading frame maintenance [Kambampati 2003]; TusE-SSH + adenylated-tRNA-uridine -> TusE-SH + tRNA-2-thiouridine + AMP (MnmA catalyzes a sulfuration reaction to synthesize 2-thiouridine at the wobble positions of tRNAGlu, tRNAGln and tRNALys in Escherichia coli) [Numata 2006b]; TusE-SSH + adenylated-tRNA-uridine -> TusE-SH + tRNA-2-thiouridine + AMP (the wobble bases of bacterial tRNAs responsible for NNR codons are modified to 5-methylaminomethyl-2-thiouridine (mnm5s2U). 2-thio modification of mnm5s2U is required for accurate decoding and essential for normal cell growth. IscS and MnmA are the minimum essential factors for 2-thiolation of mnm5s2U in vitro. TusE directly interacts with MnmA-tRNA to form a ternary complex. TusE appears to interact with MnmA, but not with tRNA, because TusE-tRNA interactions are not observed) [Ikeuchi 2006]; TusE-SSH + adenylated-tRNA-uridine -> TusE-SH + tRNA-2-thiouridine + AMP (the biogenesis of 2-thiouridine in Escherichia coli utilizes persulfide chemistry and proceeds through a complex sulfur-relay system by multiple sulfur mediators that select and facilitate specific sulfur flow to 2-thiouridine from various cellular sulfur pathways. TusE interacts with MnmA, a thiouridylase responsible for 2-thiouridine formation, and transfers the persulfide to it. MnmA activates the C2-position of the uracil base at the wobble position of the tRNA by forming an acyl-adenylated intermediate. Then, nucleophilic attack by the persulfide sulfur on the activated carbon generates a thiocarbonyl group by releasing the AMP) [Noma 2009]; in the IscSeMnmA pathway, protein MnmA, together with the cysteine desulfurase IscS and sulfur transfer mediators TusA-E, performs thiolation at position 2 of U34, which occurs only in tRNALys mnm5s2UUU, tRNAGlu mnm5s2UUC, tRNAGln cmnm5s2UUG [Armengod 2012]; a [protein]-S-sulfanyl-L-cysteine + uridine34 in tRNA + ATP + reduced acceptor -> a [protein]-L-cysteine + 2-thiouridine34 in tRNA + AMP + diphosphate + acceptor (the enzyme functions on tRNALys(mnm5s2UUU), tRNAGlu(mnm5s2UUC), and tRNAGln((c)mnm5s2UUG)) [Armengod 2014]
Substrates and products in Escherichia coli: thionucleosides are uniquely present in tRNA. In many organisms, tRNAs specific for Lys, Glu, and Gln contain hypermodified 2-thiouridine (s2U) derivatives at wobble position 34. Purified IscS-persulfide is able to provide sulfur for in vitro s2U synthesis in the absence of cysteine. The s2 group of s2U34 stabilizes anticodon structure, confers ribosome binding ability to tRNA and improves reading frame maintenance. Identification of 2-thiouridine as product of the in vitro s2U reaction. [Kambampati 2003]; TusE-SSH + adenylated-tRNA-uridine -> TusE-SH + tRNA-2-thiouridine + AMP [Numata 2006b]; TusE-SSH + adenylated-tRNA-uridine -> TusE-SH + tRNA-2-thiouridine + AMP (TusE interacts with MnmA, a thiouridylase responsible for 2-thiouridine formation, and transfers the persulfide to it. MnmA activates the C2-position of the uracil base at the wobble position of the tRNA by forming an acyl-adenylated intermediate. Then, nucleophilic attack by the persulfide sulfur on the activated carbon generates a thiocarbonyl group by releasing the AMP) [Noma 2009]
Stability in Escherichia coli: ATP protects MnmA from trypsinolysis [Kambampati 2003]; tRNA(Glu) protects MnmA from tryptic digestion [Kambampati 2003]
Crystal structure in Escherichia coli: crystal structures of the MnmA thiouridylase–tRNA(Glu) binary complex in three discrete forms, which provide snapshots of the sequential chemical reactions during RNA sulfuration [Numata 2006a]; hanging-drop vapour-diffusion method, the binary complex of MnmA and tRNAGlu is crystallized in two different crystal forms: forms I and II. Cocrystallization of MnmAtRNAGlu with ATP yields form III crystals. The three crystal forms diffracted to 3.1 A, 3.4 A and 3.4 A resolution, respectively [Numata 2006b]
Purification in Escherichia coli: MBP-fusion protein [Naumann 2005]
Names used in Escherichia coli: MnmA [Kambampati 2003, Numata 2006a, Numata 2006b, Ikeuchi 2006, Noma 2009, Naumann 2005, Armengod 2014]

Protein in Bacillus subtilis: mnmA (O35020) [Black 2015]
Substrates and products in Bacillus subtilis: a [protein]-S-sulfanyl-L-cysteine + uridine34 in tRNA + ATP + reduced acceptor -> a [protein]-L-cysteine + 2-thiouridine34 in tRNA + AMP + diphosphate + acceptor (product: enzyme adenylates and subsequently thiolates tRNA to form the s2U modification) [Black 2015]
Function in Bacillus subtilis: physiological function (in a conditional Bacillus subtilis knockout strain s2U abundance correlates with tRNA-uridine 2-sulfurtransferase MnmA expression, and MnmA is able to complement Escherichia coli MnmA-deficient strains. Cysteine desulfurase IscS is able to transfer sulfur directly to MnmA in presence of ATP. Both proteins are sufficient for s2U biosynthesis in a pathway independent of the one used in Escherichia coli) [Black 2015]
Variants in Bacillus subtilis: C104A (mutation completely hinders the ability of MnmA along with YrvO to synthesize s2U in vivo) [Black 2015]; C200A (mutation completely hinders the ability of MnmA along with YrvO to synthesize s2U in vivo) [Black 2015]; C51A (mutation completely hinders the ability of MnmA along with YrvO to synthesize s2U in vivo) [Black 2015]
Names used in Bacillus subtilis: MnmA [Black 2015]

Protein in Thermotoga maritima: studied in [Naumann 2005]
Purification in Thermotoga maritima: MBP-fusion protein [Naumann 2005]
Names used in Thermotoga maritima: MnmA [Naumann 2005]

Protein in Bacillus subtilis 168: mnmA (O35020) [Black 2015]
Substrates and products in Bacillus subtilis 168: a [protein]-S-sulfanyl-L-cysteine + uridine34 in tRNA + ATP + reduced acceptor -> a [protein]-L-cysteine + 2-thiouridine34 in tRNA + AMP + diphosphate + acceptor (product: enzyme adenylates and subsequently thiolates tRNA to form the s2U modification) [Black 2015]

References:
[Kambampati 2003] Kambampati, R.; Lauhon, C.T. MnmA and IscS are required for in vitro 2-thiouridine biosynthesis in Escherichia coli (2003), Biochemistry, 42, 1109-1117.
[Numata 2006a] Numata, T.; Ikeuchi, Y.; Fukai, S.; Suzuki, T.; Nureki, O. Snapshots of tRNA sulphuration via an adenylated intermediate (2006), Nature, 442, 419-424.
[Numata 2006b] Numata, T.; Ikeuchi, Y.; Fukai, S.; Adachi, H.; Matsumura, H.; Takano, K.; Murakami, S.; Inoue, T.; Mori, Y.; Sasaki, T.; Suzuki, T.; Nureki, O. Crystallization and preliminary X-ray analysis of the tRNA thiolation enzyme MnmA from Escherichia coli complexed with tRNA(Glu) (2006), Acta Crystallogr. Sect. F, 62, 368-371.
[Ikeuchi 2006] Ikeuchi, Y.; Shigi, N.; Kato, J.; Nishimura, A.; Suzuki, T. Mechanistic insights into sulfur relay by multiple sulfur mediators involved in thiouridine biosynthesis at tRNA wobble positions. (2006), Mol. Cell, 21, 97-108.
[Noma 2009] Noma, A.; Sakaguchi, Y.; Suzuki, T. Mechanistic characterization of the sulfur-relay system for eukaryotic 2-thiouridine biogenesis at tRNA wobble positions (2009), Nucleic Acids Res., 37, 1335-1352.
[Naumann 2005] Naumann, P.-T. Versuche zur Strukturaufklärung bakterieller Thiouridin Synthetasen (2005), PH. D. Thesis Universität Göttingen, 2005, 0000.
[Armengod 2012] Armengod, M.E.; Moukadiri, I.; Prado, S.; Ruiz-Partida, R.; Benitez-Paez, A.; Villarroya, M.; Lomas, R.; Garzon, M.J.; Martinez-Zamora, A.; Meseguer, S.; Navarro-Gonzalez, C. Enzymology of tRNA modification in the bacterial MnmEG pathway (2012), Biochimie, 94, 1510-1520.
[Black 2015] Black, K.A.; Dos Santos, P.C. Abbreviated pathway for biosynthesis of 2-thiouridine in Bacillus subtilis (2015), J. Bacteriol., 197, 1952-1962.
[Armengod 2014] Armengod, M.E.; Meseguer, S.; Villarroya, M.; Prado, S.; Moukadiri, I.; Ruiz-Partida, R.; Garzon, M.J.; Navarro-Gonzalez, C.; Martinez-Zamora, A. Modification of the wobble uridine in bacterial and mitochondrial tRNAs reading NNA/NNG triplets of 2-codon boxes (2014), RNA Biol., 11, 1495-1507.